Threonine metabolism in Acetobacter pomorum
Subsystem of Ankrah2021 - Genome scale metabolic model of Drosophila gut microbe Acetobacter pomorum (BioModels MODEL2002040003), a genome-scale metabolic model of Acetobacter pomorum. It holds 1 reaction and 1 gene.

1. Threonine aldolase, EC 4.1.2.5
   L-Threonine => Acetaldehyde + Glycine  (cytoplasm)
   Genes: ApDm4_1553